Yilmaz2016 - Genome scale metabolic model - Caenorhabditis elegans (iCEL1273) (BioModels MODEL1604210000): Terpenoid backbone biosynthesis
Organism: Caenorhabditis elegans
22 reactions and 17 genes.

reaction | equation | compartment | EC | gene rule | PMID
RC02082: (R)-Mevalonate:NADP+ oxidoreductase (CoA acylating) | 2 H+ + Hydroxymethylglutaryl-CoA + 2 Nicotinamide adenine dinucleotide phosphate - reduced <-> Coenzyme A + (R)-Mevalonate + 2 Nicotinamide adenine dinucleotide phosphate | cytosol | - | hmgr-1 | -
RC02245: ATP:(R)-mevalonate 5-phosphotransferase | ATP + (R)-Mevalonate -> (R)-5-Phosphomevalonate + ADP + H+ | cytosol | - | mvk-1 | -
RC03245: ATP:(R)-5-phosphomevalonate phosphotransferase | (R)-5-Phosphomevalonate + ATP -> (R)-5-Diphosphomevalonate + ADP | cytosol | - | F32D8.13 | -
RC01121: ATP:(R)-5-diphosphomevalonate carboxy-lyase | (R)-5-Diphosphomevalonate + ATP -> ADP + CO2 + Isopentenyl diphosphate + Phosphate | cytosol | - | Y48B6A.13 | -
RC01123: Isopentenyl-diphosphate delta3-delta2-isomerase | Isopentenyl diphosphate <-> Dimethylallyl diphosphate | cytosol | - | idi-1 | -
RC01658: Dimethylallyl-diphosphate:isopentenyl-diphosphate dimethylallyltranstransferase | Dimethylallyl diphosphate + Isopentenyl diphosphate -> Geranyl diphosphate + Diphosphate | cytosol | - | fdps-1 | -
RC02003: Geranyl-diphosphate:isopentenyl-diphosphate geranyltrans-transferase | Geranyl diphosphate + Isopentenyl diphosphate -> Farnesyl diphosphate + Diphosphate | cytosol | - | fdps-1 | -
RCC0185: (2E,6E)-farnesyl-diphosphate:isopentenyl-diphosphate farnesyltranstransferase (adding 7 isopentenyl units) | Farnesyl diphosphate + 6 Isopentenyl diphosphate -> all-trans-Nonaprenyl diphosphate + 6 Diphosphate | cytosol | - | coq-1 | -
RC05556: (2E,6E)-farnesyl-diphosphate:isopentenyl-diphosphate cistransferase (adding 10-55 isopentenyl units) | Farnesyl diphosphate + 19 Isopentenyl diphosphate -> Dehydrodolichol diphosphate, n=18 + 19 Diphosphate | cytosol | - | T01G1.4 | -
RC02061: geranylgeranyl diphosphate synthase | Farnesyl diphosphate + Isopentenyl diphosphate -> Diphosphate + trans,trans,cis-Geranylgeranyl diphosphate | cytosol | - | coq-1 or fdps-1 | -
RCC0032: geranylgeranyltransferase | trans,trans,cis-Geranylgeranyl diphosphate + Protein-cysteine <-> S-geranylgeranyl protein + Diphosphate | cytosol | - | Y48E1B.3 or (M57.2 and ggtb-1) | -
RCC0033: prenyl protein peptidase; Ste24 endopeptidase (acting on geranyl-geranyl moiety) | S-geranylgeranyl protein + H2O -> Protein C-terminal S-geranylgeranyl-L-cysteine + Peptide | cytosol | - | fce-1 or fce-2 | -
DMN0010: Protein C-terminal S-farnesyl-L-cysteine methyl ester demand | Protein C-terminal S-farnesyl-L-cysteine methyl ester + Peptide -> Protein-cysteine | cytosol | - | - | -
RC09844: farnesyl-diphosphate:protein-cysteine farnesyltransferase | Farnesyl diphosphate + Protein-cysteine -> S-Farnesyl protein + Diphosphate | cytosol | - | fntb-1 and fnta-1 | -
RC09845: prenyl protein peptidase; Ste24 endopeptidase (acting on farnesyl moiety) | S-Farnesyl protein + H2O -> Protein C-terminal S-farnesyl-L-cysteine + Peptide | cytosol | - | fce-1 or fce-2 | -
DMN0011: Protein C-terminal S-geranylgeranyl-L-cysteine methyl ester demand | Protein C-terminal S-geranylgeranyl-L-cysteine methyl ester + Peptide -> Protein-cysteine | cytosol | - | - | -
DMN0051: Protein C-terminal S-farnesyl-L-cysteine  demand | Protein C-terminal S-farnesyl-L-cysteine + Peptide -> Protein-cysteine | cytosol | - | - | -
DMN0053: Protein C-terminal S-geranylgeranyl-L-cysteine  demand | Protein C-terminal S-geranylgeranyl-L-cysteine + Peptide -> Protein-cysteine | cytosol | - | - | -
RC04496: S-Adenosyl-L-methionine:protein-C-terminal-S-farnesyl-L-cysteine O-methyltransferase | S-Adenosyl-L-methionine + Protein C-terminal S-farnesyl-L-cysteine -> S-Adenosyl-L-homocysteine + Protein C-terminal S-farnesyl-L-cysteine methyl ester + H+ | cytosol | - | icmt-1 or M01E11.1 | -
DMN0049: S-Farnesyl demand | S-Farnesyl protein -> Protein-cysteine | cytosol | - | - | -
RCC0034: S-Adenosyl-L-methionine:protein-C-terminal-S-geranylgeranyl-L-cysteine O-methyltransferase | S-Adenosyl-L-methionine + Protein C-terminal S-geranylgeranyl-L-cysteine -> S-Adenosyl-L-homocysteine + Protein C-terminal S-geranylgeranyl-L-cysteine methyl ester + H+ | cytosol | - | icmt-1 or M01E11.1 | -
DMN0050: S-geranylgeranyl demand | S-geranylgeranyl protein -> Protein-cysteine | cytosol | - | - | -